MNXR203706: reaction in the MetaNetX namespace

Reaction: adenosine 3',5'-bisphosphate + H(+) + (R)-adrenaline 4'-O-sulfate = 3'-phosphoadenylyl sulfate + (R)-adrenaline
Mass and charge balanced.
Compounds:
- adenosine 3',5'-bisphosphate (MNXM1103458; chebi:58343), C10H11N5O10P2, charge -4, SMILES NC1=NC=NC2=C1N=CN2[C@@H]1O[C@H](COP(=O)([O-])[O-])[C@@H](OP(=O)([O-])[O-])[C@H]1O
- H(+) (MNXM1; mnx:PROTON), H, charge 1, SMILES [H+]
- (R)-adrenaline 4'-O-sulfate (MNXM52352; chebi:233043), C9H13NO6S, charge 0, SMILES C[NH2+]C[C@H](O)C1=CC(O)=C(OS(=O)(=O)[O-])C=C1
- 3'-phosphoadenylyl sulfate (MNXM1104555; chebi:58339), C10H11N5O13P2S, charge -4, SMILES NC1=NC=NC2=C1N=CN2[C@@H]1O[C@H](COP(=O)([O-])OS(=O)(=O)[O-])[C@@H](OP(=O)([O-])[O-])[C@H]1O
- (R)-adrenaline (MNXM31772; chebi:71406), C9H14NO3, charge 1, SMILES C[NH2+]C[C@H](O)C1=CC=C(O)C(O)=C1

The same reaction in each source database:
- Rhea 83343: (R)-adrenaline + 3'-phosphoadenylyl sulfate = (R)-adrenaline 4'-O-sulfate + adenosine 3',5'-bisphosphate + H(+)
